Reaction: alpha-D-Galactose 1-phosphate + UDPglucose <-> D-Glucose 1-phosphate + UDPgalactose (SABIO-RK)

Escherichia coli: UDP-glucose---hexose-1-phosphate uridylyltransferase (EC 2.7.7.12).
  - alpha-D-Galactose 1-phosphate + UDPglucose => UDPgalactose + D-Glucose 1-phosphate; rate law Ping Pong; recombinant; pH 8.5, 4 °C; Km(alpha-D-Galactose 1-phosphate) 0.0005 ± 9e-05 M, Km(UDPglucose) 9.8e-05 ± 1.8e-05 M, kcat 62 ± 8 s^-1
Escherichia coli: UDP-glucose---hexose-1-phosphate uridylyltransferase (EC 2.7.7.12), galT (P09148). Source: Galactose 1-phosphate uridylyltransferase of Escherichia coli. II. Further purification and characterization (PMID 5338129).
  - D-Glucose 1-phosphate + UDPgalactose => alpha-D-Galactose 1-phosphate + UDPglucose; rate law Michaelis-Menten; pH 8.5, 25 °C; concentration(UDPgalactose) 0 to 0.000484 M, concentration(D-Glucose 1-phosphate) 0.00484 M, Km(UDPgalactose) 0.000309 M
  - UDPgalactose + D-Glucose 1-phosphate => UDPglucose + alpha-D-Galactose 1-phosphate; rate law Michaelis-Menten; pH 8.5, 27 °C; concentration(UDPgalactose) 0.00161 M, Km(D-Glucose 1-phosphate) 0.000503 M, concentration(D-Glucose 1-phosphate) 0 to 0.000968 M
  - alpha-D-Galactose 1-phosphate + UDPglucose => UDPgalactose + D-Glucose 1-phosphate; rate law Michaelis-Menten; pH 8.5, 25 °C; concentration(UDPglucose) 0 to 0.00167 M, concentration(alpha-D-Galactose 1-phosphate) 0.00667 M, Km(UDPglucose) 0.000412 M
  - UDPglucose + alpha-D-Galactose 1-phosphate => UDPgalactose + D-Glucose 1-phosphate; rate law Michaelis-Menten; pH 8.5, 25 °C; Km(alpha-D-Galactose 1-phosphate) 0.00154 M, concentration(UDPglucose) 0.0043 M, concentration(alpha-D-Galactose 1-phosphate) 0 to 0.00133 M
  - alpha-D-Galactose 1-phosphate + UDPglucose => UDPgalactose + D-Glucose 1-phosphate; rate law Michaelis-Menten; pH 8.5, 25 °C; Km(alpha-D-Galactose 1-phosphate) 0.000666 M, concentration(alpha-D-Galactose 1-phosphate) 0 to 0.00133 M, concentration(UDPglucose) 0.00167 M
Escherichia coli: UDP-glucose---hexose-1-phosphate uridylyltransferase (EC 2.7.7.12), galT (P09148). Source: Transient kinetics of formation and reaction of the uridylyl-enzyme form of galactose-1-P uridylyltransferase and its Q168R-variant: insight into the molecular basis of galactosemia (PMID 9772178).
  - UDPglucose + alpha-D-Galactose 1-phosphate => D-Glucose 1-phosphate + UDPgalactose; cofactor Fe2+, Zn2+
  - alpha-D-Galactose 1-phosphate + UDPglucose => D-Glucose 1-phosphate + UDPgalactose; cofactor Fe2+, Zn2+
  values for wildtype, pH 8.5, 4.0 °C: Km(UDPglucose) 9.8e-05 M, Km(alpha-D-Galactose 1-phosphate) 0.0005 M, kcat(UDPglucose) 62 s^-1, kcat(alpha-D-Galactose 1-phosphate) 62 s^-1
  values for mutant Q168N, pH 8.5, 27.0 °C: Km(UDPglucose) 0.0002 M, kcat(UDPglucose) 19 s^-1
Homo sapiens: UDP-glucose---hexose-1-phosphate uridylyltransferase (EC 2.7.7.12), GALT (P07902). Source: Functional requirements of the active site position 185 in the human enzyme galactose-1-phosphate uridylyltransferase (PMID 8900165).
  - alpha-D-Galactose 1-phosphate + UDPglucose => D-Glucose 1-phosphate + UDPgalactose
  - UDPglucose + alpha-D-Galactose 1-phosphate => D-Glucose 1-phosphate + UDPgalactose
  - alpha-D-Galactose 1-phosphate + UDPglucose => UDPgalactose + D-Glucose 1-phosphate
  - UDPglucose + alpha-D-Galactose 1-phosphate => UDPgalactose + D-Glucose 1-phosphate
  - UDPglucose + alpha-D-Galactose 1-phosphate => D-Glucose 1-phosphate + UDPgalactose; rate law Ping Pong Bi Bi; recombinant; concentration(UDPglucose) 2e-05 to 0.001 M, kcat/Km(UDPglucose) 4.2e+05 M^-1 s^-1, concentration(alpha-D-Galactose 1-phosphate) 0.0012 M, specific enz. activity 0.002033 ± 6.667e-05 mol s^-1 g^-1, Km(UDPglucose) 0.00021 ± 4e-05 M
  - alpha-D-Galactose 1-phosphate + UDPglucose => UDPgalactose + D-Glucose 1-phosphate; rate law Ping Pong Bi Bi; recombinant; Km(alpha-D-Galactose 1-phosphate) 0.00057 ± 0.00014 M, concentration(UDPglucose) 0.0006 M, specific enz. activity 0.002033 ± 6.667e-05 mol s^-1 g^-1, kcat/Km(alpha-D-Galactose 1-phosphate) 1.4e+05 M^-1 s^-1, concentration(alpha-D-Galactose 1-phosphate) 5e-05 to 0.002 M